RHEA:42368: dihydromonacolin L hydroxylase

Enzyme classification: EC 1.14.14.124, dihydromonacolin L hydroxylase
Equation: dihydromonacolin L carboxylate + reduced [NADPH--hemoprotein reductase] + O2 = monacolin L carboxylate + oxidized [NADPH--hemoprotein reductase] + 2 H2O + H(+)
Left side:
- dihydromonacolin L carboxylate: CHEBI:79031; formula C19H31O4, charge -1; SMILES C[C@@H]1CC[C@@H]2[C@@H](CC[C@@H](O)C[C@@H](O)CC(=O)[O-])[C@@H](C)C=C[C@H]2C1
- reduced [NADPH--hemoprotein reductase]: GENERIC:11964; reactive part FMNH2 (CHEBI:57618)
- O2 [dioxygen]: CHEBI:15379; formula O2, charge 0; SMILES O=O
Right side:
- monacolin L carboxylate: CHEBI:79044; formula C19H29O4, charge -1; SMILES C[C@H]1C=C2C=C[C@H](C)[C@H](CC[C@@H](O)C[C@@H](O)CC(=O)[O-])[C@H]2CC1
- oxidized [NADPH--hemoprotein reductase]: GENERIC:11965; reactive part FMN (CHEBI:58210)
- H(+) [hydron]: CHEBI:15378; formula H, charge 1; SMILES [H+]
- 2 x H2O [water]: CHEBI:15377; formula H2O, charge 0; SMILES O
Reaction SMILES (left to right): [H][C@@]12/C=C\[C@H](C)[C@H](CC[C@@H](O)C[C@@H](O)CC(=O)[O-])[C@@]1([H])CC[C@@H](C)C2.CC1=C(C)C=C2C(=C1)NC1=C(NC(=O)NC1=O)N2C[C@H](O)[C@H](O)[C@H](O)COP(=O)([O-])[O-].O=O>>[H][C@]12CC[C@@H](C)C=C1/C=C\[C@H](C)[C@@H]2CC[C@@H](O)C[C@@H](O)CC(=O)[O-].CC1=C(C)C=C2C(=C1)/N=C1/C(=O)[N-]C(=O)N=C1N2C[C@H](O)[C@H](O)[C@H](O)COP(=O)([O-])[O-].[H]O[H].[H]O[H].[H+]
Status: approved, chemically balanced.
Cross-references: MetaCyc RXN-15673; KEGG R10793
Comment: Multi-step reaction: RHEA:12204 and RHEA:24332

Enzymes curated in Swiss-Prot (3 proteins, 3 organisms):
- Aspergillus terreus: lovA, Dihydromonacolin L monooxygenase LovA (Q9Y7C8; physiological direction left-to-right; experimental; PMID:21495633)
- Aspergillus terreus (strain NIH 2624 / FGSC A1156): lovA, Dihydromonacolin L monooxygenase LovA (Q0C8M4; physiological direction left-to-right; experimental; PMID:21495633)
- Monascus pilosus (Red mold): mokC, Dihydromonacolin L monooxygenase mokC (Q3S2T8; by similarity)

Literature: PMID:2276977, PMID:21495633, PMID:2921224
